IL33-IL1RL1 decoy complex
Organism: Homo sapiens
Complex Portal accession: CPX-10324
Also called: IL33 decoy complex; IL1F11-T1 complex; C9orf26-DER4 complex; NFHEV-ST2 complex
Assembly: Heterodimer

Buffering complex formed upon soluble IL1RL1 (sIL1RL1) binding to IL33 to prevent its interaction with transmembrane IL1RL1 thereby neutralizing IL33 activity in plasma and serum. sIL1RL1 is generated as a result of differential expression of two distinct promoters and alternative splicing and its secretion is thought to be promoted by type 1 cytokines. Increased serum levels of sIL1RL1 is associated with impaired IL33-IL1R1 signalling and is thought to contribute to the pathogenesis of Alzheimer's Disease.

Gene Ontology: decoy receptor complex (GO:0140368); receptor decoy activity (GO:0140319)

Components:
IL33 (Interleukin-33, UniProt O95760), 1 copy
IL33R (Interleukin-1 receptor-like 1, UniProt Q01638-2), 1 copy

Evidence: biological system reconstruction evidence based on inference from background scientific knowledge used in manual assertion (ECO:0005547)
References: PMID 27091974, PMID 27640624, PMID 23980170